A biochemical reaction

## Equation
Arbutin 6-phosphate + H2O <=> Hydroquinone + beta-D-Glucose 6-phosphate

## Compounds
  H2O (C00001, H2O)
  Hydroquinone (C00530, C6H6O2)
  beta-D-Glucose 6-phosphate (C01172, C6H13O9P)
  Arbutin 6-phosphate (C06187, C12H17O10P)

## Substrate-product pairs
  Hydroquinone / Arbutin 6-phosphate (RC00171)
  beta-D-Glucose 6-phosphate / Arbutin 6-phosphate (RC00714)

## Pathways
  Glycolysis / Gluconeogenesis (map00010)

Name of this reaction: arbutin 6-phosphate glucohydrolase
KEGG reaction R05133

## Enzymes
  6-phospho-beta-glucosidase (EC 3.2.1.86)

## Orthologs
  6-phospho-beta-glucosidase (celF, K01222): E. coli chbF
  6-phospho-beta-glucosidase (bglA, K01223): E. coli ascB, bglA, bglB

## Cross-references
  RHEA: 28513
